MetaCyc pathway: superpathway of ammonia assimilation (plants)

3 reactions in ModelSEED biochemistry, ordered through shared intermediates.

1. rxn00069 | L-glutamate:NAD+ oxidoreductase (transaminating) | NAD + 2 L-Glutamate <=> NADH + 2-Oxoglutarate + L-Glutamine + H+ | EC 1.4.1.14; dG'0 11.6 +/- 1.6 kcal/mol (dGPredictor)
2. rxn00187 | L-Glutamate:ammonia ligase (ADP-forming) | ATP + NH3 + L-Glutamate <=> ADP + Phosphate + L-Glutamine + H+ | EC 6.3.1.2; dG'0 -4.1 +/- 0.6 kcal/mol (openTECR)
3. rxn19828 | ferredoxin-dependent glutamate synthase | 2 L-Glutamate + 2 Oxidized-ferredoxins <=> 2-Oxoglutarate + L-Glutamine + 2 H+ + 2 Reduced-ferredoxins | EC 1.4.7.1

Classes: Ammonia Assimilation; L-glutamate Biosynthesis; L-glutamine Biosynthesis; Nitrogen Compound Metabolism; Proteinogenic Amino Acid Biosynthesis; Inorganic Nutrient Metabolism; Amino Acid Biosynthesis; Metabolic Clusters; Degradation/Utilization/Assimilation

Contained in: L-glutamate and L-glutamine biosynthesis

Contains: ammonia assimilation cycle I; ammonia assimilation cycle II; L-glutamate biosynthesis IV; L-glutamate biosynthesis V; L-glutamine biosynthesis I